Organism: Homo sapiens
Category: Drug Action

## Compounds and other labels in the diagram
Antipyrine

Pathway: Antipyrine Drug Metabolism Action Pathway (PW145433)